Il15ra: innate immunity interactions
Curated in InnateDB. Organism: Mus musculus.

- Complex of 3 interactors (physical association). coimmunoprecipitation, fibroblast, connective tissue, PMID 16308569
- Il15ra interacts with Axl (physical association). solid phase assay, PMID 16308569; coimmunoprecipitation, fibroblast, kidney cell line, PMID 16308569
- Il15ra physically interacts with Syk (physical interaction). coimmunoprecipitation, mast cell, bone marrow, PMID 12734349